MNXR153363: 2-methylpropanoyl-CoA:enzyme N6-(dihydrolipoyl)lysine S-(2-methylpropanoyl)transferase

Reaction: 2-methylpropanoyl-CoA + (R)-dihydrolipoamide = CoA + S-(2-methylpropanoyl)-dihydrolipoamide
Mass and charge balanced.
EC numbers: 2.3.1.168 (dihydrolipoyllysine-residue (2-methylpropanoyl)transferase)

The same reaction in each source database:
- ModelSEED rxn01925 (2-methylpropanoyl-CoA:enzyme N6-(dihydrolipoyl)lysine S-(2-methylpropanoyl)transferase; 2-methylpropanoyl-CoA:enzyme N6-(dihydrolipoyl)lysine; R02662; S-(2-methylpropanoyl)transferase; branched chain alpha-keto acid dehydrogenase E2 subunit (din3); dihydrolipoyllysine-residue (2-methylpropanoyl)transferase, Isobutyryl-CoA forming): Dihydrolipoamide + Isobutyryl-CoA = CoA + S-(2-Methylpropionyl)-dihydrolipoamide
- ModelSEED rxn31238 (branched chain alpha-keto acid dehydrogenase E2 subunit (din3); 2-methylpropanoyl-CoA:enzyme N6-(dihydrolipoyl)lysine; 2-methylpropanoyl-CoA:enzyme N6-(dihydrolipoyl)lysine S-(2-methylpropanoyl)transferase; R_R02662_c; S-(2-methylpropanoyl)transferase; dihydrolipoyllysine-residue (2-methylpropanoyl)transferase, Isobutyryl-CoA forming): CoA + S-(2-Methylpropionyl)-dihydrolipoamide = Dihydrolipoamide + Isobutyryl-CoA
- ModelSEED rxn35538 (dihydrolipoyllysine-residue (2-methylpropanoyl)transferase, Isobutyryl-CoA forming; 2-methylpropanoyl-CoA:enzyme N6-(dihydrolipoyl)lysine; 2-methylpropanoyl-CoA:enzyme N6-(dihydrolipoyl)lysine S-(2-methylpropanoyl)transferase; R_DHRT_LPAREN_ibcoa_RPAREN_; S-(2-methylpropanoyl)transferase; branched chain alpha-keto acid dehydrogenase E2 subunit (din3)): CoA + S-(2-Methylpropionyl)-dihydrolipoamide = Dihydrolipoamide + Isobutyryl-CoA
